12alpha,13alpha-dihydroxyfumitremorgin C prenyltransferase
Rhea reaction RHEA:35971

Enzyme classification: EC 2.5.1.110, 12alpha,13alpha-dihydroxyfumitremorgin C prenyltransferase
Equation: 12alpha,13alpha-dihydroxyfumitremorgin C + dimethylallyl diphosphate = fumitremorgin B + diphosphate
Left side:
- 12alpha,13alpha-dihydroxyfumitremorgin C [12,13-dihydroxyfumitremorgin C]: CHEBI:72764; formula C22H25N3O5, charge 0; SMILES COc1ccc2c3c([nH]c2c1)[C@H](C=C(C)C)N1C(=O)[C@@H]2CCCN2C(=O)[C@]1(O)[C@H]3O
- dimethylallyl diphosphate [prenyl diphosphate(3−)]: CHEBI:57623; formula C5H9O7P2, charge -3; SMILES CC(C)=CCOP(=O)([O-])OP(=O)([O-])[O-]
Right side:
- fumitremorgin B: CHEBI:64531; formula C27H33N3O5, charge 0; SMILES COc1ccc2c3c(n(CC=C(C)C)c2c1)[C@H](C=C(C)C)N1C(=O)[C@@H]2CCCN2C(=O)[C@]1(O)[C@H]3O
- diphosphate [diphosphate(3−)]: CHEBI:33019; formula HO7P2, charge -3; SMILES O=P([O-])([O-])OP(=O)([O-])O
Reaction SMILES (left to right): [H][C@@]12CCCN1C(=O)[C@]1(O)[C@@H](O)/C3=C(/NC4=CC(OC)=CC=C43)[C@H](C=C(C)C)N1C2=O.CC(C)=CCOP(=O)([O-])OP(=O)([O-])[O-]>>[H][C@]1(C=C(C)C)C2=C(C3=C(C=C(OC)C=C3)N2CC=C(C)C)[C@H](O)[C@@]2(O)C(=O)N3CCC[C@@]3([H])C(=O)N12.O=P([O-])([O-])OP(=O)([O-])O
Status: approved, chemically balanced.
Cross-references: MetaCyc RXN-14420; KEGG R10457

Enzymes curated in Swiss-Prot (3 proteins, 3 organisms):
- Aspergillus fumigatus (Neosartorya fumigata): ftmH, 12-alpha,13-alpha-dihydroxyfumitremorgin C prenyltransferase ftmH (B9WZX7; experimental; PMID:18683158)
- Aspergillus fumigatus (strain ATCC MYA-4609 / CBS 101355 / FGSC A1100 / Af293) (Neosartorya fumigata): ftmH, 12-alpha,13-alpha-dihydroxyfumitremorgin C prenyltransferase ftmH (Q4WAX1; experimental; PMID:18683158)
- Aspergillus fischeri (strain ATCC 1020 / DSM 3700 / CBS 544.65 / FGSC A1164 / JCM 1740 / NRRL 181 / WB 181) (Neosartorya fischeri): ftmH, 12-alpha,13-alpha-dihydroxyfumitremorgin C prenyltransferase ftmH (A1DA66; by similarity)

Literature: PMID:18683158
